Regulon: CodY regulon
Species: Bacillus cereus ATCC 14579
Database: RegPrecise 3
Biological process: Amino acid metabolism
Effector: Guanosine triphosphate; Branched-chain amino acids
Regulator family: CodY
Regulator locus tag: BC3826
Regulog: CodY - Bacillales
Regulator type: Transcription factor
Size: 53 genes in 35 operons
Method: comparative genomics reconstruction; positions are relative to the first gene's start codon

Regulated operons:
Operon gabP
  Site: TAATATCTGAAAATT at -218 (score 4.5)
  gabP (BC3724): Gamma-aminobutyrate (GABA) permease
Operon gltO
  Site: AAAATTCAGAAAATA at -88 (score 4.6)
  gltO (BC1389): Proton/sodium-glutamate symport protein
Operon acsA
  Site: AATATACTGAAAATT at -69 (score 4.8)
  acsA (BC4659): Acetyl-coenzyme A synthetase (EC 6.2.1.1)
Operon amhX
  Site: TTTTTTCTTAAAATT at -95 (score 4.6)
  amhX (BC0374): Amidohydrolase amhX (EC 3.5.1.-)
Operon argG-argH
  Site: AATTGTTTGAAAAAA at -108 (score 4.4)
  argG (BC4630): Argininosuccinate synthase (EC 6.3.4.5)
  argH (BC4629): Argininosuccinate lyase (EC 4.3.2.1)
Operon putC
  Sites: TATATTTTAAAAATT at -121 (score 4.6); AATTTTTAAAATATA at -102 (score 4.6)
  putC (BC0344): Delta-1-pyrroline-5-carboxylate dehydrogenase (EC 1.5.1.12)
Operon putP
  Sites: ACATTTCTGAAAATT at -106 (score 4.6); ATTTTTCAGAATAAT at -76 (score 4.6)
  putP (BC1231): Proline/sodium symporter (TC 2.A.21.2.1)
Operon pta
  Site: AATTTTATGAAAATA at -124 (score 4.9)
  pta (BC5387): Phosphate acetyltransferase (EC 2.3.1.8)
Operon BC1178
  Site: AATTTTCAAAAAATT at -83 (score 5.3)
  BC1178: Uncharacterized membrane protein
Operon amyS
  Site: AATATTATAATAATT at -60 (score 4.5)
  amyS (BC3482): Cytoplasmic alpha-amylase (EC 3.2.1.1)
Operon yppF
  Site: AATTTTTAAAAAATT at -79 (score 5.1)
  yppF (BC1558): Hypothetical protein
Operon lcfA
  Site: AAAAGTCAGAATATT at -277 (score 4.4)
  lcfA (BC4526): Long-chain-fatty-acid--CoA ligase (EC 6.2.1.3)
Operon rocR
  Site: AATTTTAATAAAATT at -60 (score 4.8)
  rocR (BC0473): Transcriptional activator of arginine utilization, Fis family
Operon ykzI-suhB
  Site: AAAAATCAGAAAATT at -74 (score 4.6)
  ykzI (BC3959): Hypothetical protein
  suhB (BC3958): Inositol-1-monophosphatase (EC 3.1.3.25)
Operon yaaC
  Site: AATTTTTAGACAATA at -30 (score 4.7)
  yaaC (BC0012): Conserved hypothetical protein
Operon fadN-fadA-fadE
  Site: TTATTTCAGAAAATT at -141 (score 4.5)
  fadN (BC5004): Enoyl-CoA hydratase [isoleucine degradation] (EC 4.2.1.17) / 3-hydroxyacyl-CoA dehydrogenase (EC 1.1.1.35)
  fadA (BC5003): 3-ketoacyl-CoA thiolase (EC 2.3.1.16) @ Acetyl-CoA acetyltransferase (EC 2.3.1.9)
  fadE (BC5002): Acyl-CoA dehydrogenase (EC 1.3.99.3)
Operon kapD
  Site: ATTTTTTAAAATATT at -142 (score 4.5)
  kapD (BC4910): KapD, inhibitor of KinA pathway to sporulation
Operon metI-metC
  Site: AATTTTTTAATAAAT at -344 (score 4.4)
  metI (BC4253): Cystathionine gamma-synthase (EC 2.5.1.48)
  metC (BC4254): Cystathionine beta-lyase (EC 4.4.1.8)
Operon dat
  Sites: AATTTTTTGACTTTT at -167 (score 4.4); AATTTTCTAAAAATT at -88 (score 5.3)
  dat (BC1396): Branched-chain amino acid aminotransferase (EC 2.6.1.42)
Operon spo0A
  Site: AATTTTCACACAATT at -84 (score 4.7)
  spo0A (BC4170): Stage 0 sporulation two-component response regulator (Spo0A)
Operon BC3774-BC3773
  Site: AAAATTCAGAAAAAT at -214 (score 4.5)
  BC3774: 2-oxoglutarate oxidoreductase, alpha subunit (EC 1.2.7.3)
  BC3773: 2-oxoglutarate oxidoreductase, beta subunit (EC 1.2.7.3)
Operon BC4071
  Site: AATTTATTGATAATT at -70 (score 4.5)
  BC4071: Sodium/proline symporter
Operon spoVG
  Site: AATTTTTAAAAAATT at -87 (score 5.1)
  spoVG (BC0053): Stage V sporulation protein G required for spore cortex synthesis
Operon opuE
  Site: AATTTTCTGAATATT at -214 (score 5.3)
  opuE (BC3644): Sodium/proline symporter
Operon oppB-oppC-oppD-oppF
  Site: TATTTTAAAAAAATA at -65 (score 4.4)
  oppB (BC1180): Oligopeptide transport system permease protein OppB (TC 3.A.1.5.1)
  oppC (BC1181): Oligopeptide transport system permease protein OppC (TC 3.A.1.5.1)
  oppD (BC1182): Oligopeptide transport ATP-binding protein OppD (TC 3.A.1.5.1)
  oppF (BC1183): Oligopeptide transport ATP-binding protein OppF (TC 3.A.1.5.1)
Operon lutA-lutB-lutC
  Sites: AATCTTTTAAAAATT at -165 (score 4.5); AATTTTCTGATAAAA at -149 (score 4.6)
  lutA (BC1303): Predicted L-lactate dehydrogenase, Fe-S oxidoreductase subunit
  lutB (BC1304): Predicted L-lactate dehydrogenase, Iron-sulfur cluster-binding subunit
  lutC (BC1305): Predicted L-lactate dehydrogenase, hypothetical protein subunit
Operon acuA-acuB-acuC
  Site: AATTTTCAGTATATT at -110 (score 4.8)
  acuA (BC4660): Acetyltransferase AcuA, acetyl-CoA synthetase inhibitor
  acuB (BC4661): Component of the acetoin degradation regulation pathway
  acuC (BC4662): NAD-independent protein deacetylase AcuC
Operon phoB
  Site: TATTTTCATAAAAAT at -238 (score 4.6)
  phoB (BC4343): Alkaline phosphatase (EC 3.1.3.1)
Operon spoVS
  Site: ATTTTTTAGAAAAAT at -113 (score 4.6)
  spoVS (BC3776): Stage V sporulation protein required for dehydratation of the spore core and assembly of the coat (SpoVS)
Operon ywcB-ywcA
  Sites: AAGTTTCTGAATATT at -80 (score 4.7); AATATTTATAAAATT at -71 (score 4.8)
  ywcB (BC1608): Hypothetical Membrane Spanning Protein
  ywcA (BC1609): SSS family solute:sodium (Na+) symporter
Operon yqjP
  Site: TTTTATCTGAAAATA at -90 (score 4.3)
  yqjP (BC4133): Zinc metallohydrolase, metallo-beta-lactamase family (EC 3.5.2.6)
Operon BC2923
  Site: AATATTATGTAAATT at -32 (score 4.5)
  BC2923: Acetyltransferase, GNAT family protein
Operon odhA-odhB
  Site: ATTTTTCTGTAAAAT at -231 (score 4.4)
  odhA (BC1252): 2-oxoglutarate dehydrogenase E1 component (EC 1.2.4.2)
  odhB (BC1251): 2-oxoglutarate dehydrogenase E2 component
Operon ytcI
  Site: AATTAACTGAAAATT at -58 (score 4.7)
  ytcI (BC4645): Acyl-coenzyme A synthetases/AMP-(fatty) acid ligases
Operon hutP-hutH-hutU-hutI
  Site: AATATTCAAATAATT at -36 (score 4.8)
  hutP (BC3653): Hut operon positive regulatory protein
  hutH (BC3652): Histidine ammonia-lyase (EC 4.3.1.3)
  hutU (BC3651): Urocanate hydratase (EC 4.2.1.49)
  hutI (BC3650): Imidazolonepropionase (EC 3.5.2.7)
